GrhO6, Flavoprotein monooxygenase (MITE MITE0000013; uniprot Q8KSX5, genpept AAM33673.1)

Cofactors: FAD
Was connected to retired MIBiG BGC0000230.

Reaction 1: monooxygenation
  COc1cc(O)c2c(O)c3c(c(O)c2c1O)C(=O)OC1(CCc2cc4cc(C)oc(=O)c4c(O)c2O1)C3=O => COc1cc(O)c2c(O)c3c(c(O)c2c1O)OC1(CCc2cc4cc(C)oc(=O)c4c(O)c2O1)C3=O [intermediate]
  reaction SMARTS: [#6:33]1(-[#6:9]2:[#6:8](-[#8:35]):[#6:7]3:[#6:6](:[#6:4](-[#8:5]):[#6:3](:[#6:38]:[#6:36]:3-[#8:37])-[#8:2]-[#6:1]):[#6:11](:[#6:10]:2-[#6:98](=[#8:99])-[#8:15]-[#6:16]2-1-[#8:17]-[#6:18]1:[#6:23](-[#8:24]):[#6:22]:[#6:21]:[#6:20]:[#6:19]:1-[#6:31]-[#6:32]-2)-[#8:12])=[#8:34]>>[#6:9]12:[#6:8](-[#8:35]):[#6:7]3:[#6:6](:[#6:11](:[#6:10]:1-[#8:15]-[#6:16]1(-[#8:17]-[#6:18]4:[#6:23](-[#8:24]):[#6:22]:[#6:21]:[#6:20]:[#6:19]:4-[#6:31]-[#6:32]-1)-[#6:33]-2=[#8:34])-[#8:12]):[#6:4](-[#8:5]):[#6:3](:[#6:38]:[#6:36]:3-[#8:37])-[#8:2]-[#6:1]
  evidence: In vitro assay; doi:10.1038/s41467-021-21432-9, doi:10.1039/d2sc01952c

References: doi:10.1038/s41467-021-21432-9, doi:10.1039/d2sc01952c